MNXR198832: Methylcrotonoyl-CoA carboxylase

Reaction: hydrogencarbonate + 3-methylbut-2-enoyl-CoA + ATP = 3-methyl-(2E)-glutaconyl-CoA + H(+) + ADP + phosphate
Mass and charge balanced.
EC numbers: 6.4.1.4 (methylcrotonoyl-CoA carboxylase)

The same reaction in each source database:
- BiGG MCCC (Methylcrotonoyl-CoA carboxylase): ADP C10H12N5O10P2 + H+ + Phosphate + 3-Methylglutaconyl-CoA = ATP C10H12N5O13P3 + Bicarbonate + 3-Methylbut-2-enoyl-CoA
- BiGG MCCCrm (Methylcrotonoyl-CoA carboxylase, mitochondrial): ADP C10H12N5O10P2 + H+ + Phosphate + 3-Methylglutaconyl-CoA = ATP C10H12N5O13P3 + Bicarbonate + 3-Methylbut-2-enoyl-CoA
- BiGG MCTC (Methylcrotonoyl-coa carboxylase): ADP C10H12N5O10P2 + Phosphate + 3-Methylglutaconyl-CoA = ATP C10H12N5O13P3 + Bicarbonate + 3-Methylbut-2-enoyl-CoA
- BiGG MCTC_1 (MCTC 1): ADP C10H12N5O10P2 + Phosphate + 3-Methylglutaconyl-CoA = ATP C10H12N5O13P3 + Bicarbonate + 3-Methylbut-2-enoyl-CoA
- KEGG R04138 (3-methylcrotonoyl-CoA:carbon-dioxide ligase (ADP-forming)): ATP + 3-Methylcrotonyl-CoA + HCO3- <=> ADP + Orthophosphate + 3-Methylglutaconyl-CoA
- MetaCyc METHYLCROTONYL-COA-CARBOXYLASE-RXN: 3-methylcrotonyl-CoA + hydrogen carbonate + ATP => 3-methylglutaconyl-CoA + ADP + phosphate + H+
- Rhea 13589: 3-methylbut-2-enoyl-CoA + hydrogencarbonate + ATP = 3-methyl-(2E)-glutaconyl-CoA + ADP + phosphate + H(+)
- ModelSEED rxn02889 (3-Methylcrotonoyl-CoA:carbon-dioxide ligase (ADP-forming); 3-methylcrotonoyl-CoA:carbon-dioxide ligase (ADP-forming); Beta-methylcrotonyl-CoA carboxylase; R04138; beta-methylcrotonyl CoA carboxylase; beta-methylcrotonyl coenzyme A carboxylase; beta-methylcrotonyl-CoA carboxylase; methylcrotonoyl-CoA carboxylase; methylcrotonyl coenzyme A carboxylase; methylcrotonyl-CoA carboxylase): ATP + H2CO3 + Dimethylacryloyl-CoA = ADP + Phosphate + H+ + 3-Methylglutaconyl-CoA
- ModelSEED rxn27997 (Beta-methylcrotonyl-CoA carboxylase; 3-Methylcrotonoyl-CoA:carbon-dioxide ligase (ADP-forming); 3-methylcrotonoyl-CoA:carbon-dioxide ligase (ADP-forming); METHYLCROTONYL-COA-CARBOXYLASE-RXN.m; beta-methylcrotonyl CoA carboxylase; beta-methylcrotonyl coenzyme A carboxylase; beta-methylcrotonyl-CoA carboxylase; methylcrotonoyl-CoA carboxylase; methylcrotonyl coenzyme A carboxylase; methylcrotonyl-CoA carboxylase): ATP + H2CO3 + Dimethylacryloyl-CoA = ADP + Phosphate + H+ + 3-Methylglutaconyl-CoA
- VMH MCCC: ATP + Bicarbonate + 3-methylbut-2-enoyl-CoA(4-) => h + ADP + hydrogenphosphate + trans-3-methylglutaconyl-CoA(5-)
- VMH MCCCr: ATP + Bicarbonate + 3-methylbut-2-enoyl-CoA(4-) => h + ADP + hydrogenphosphate + trans-3-methylglutaconyl-CoA(5-)
- VMH MCCCrm: ATP + Bicarbonate + 3-methylbut-2-enoyl-CoA(4-) => h + ADP + hydrogenphosphate + trans-3-methylglutaconyl-CoA(5-)
